Endosomal regulation of nodal signaling driving left-right asymmetry enabled by myo1g Drer
Organism: Danio rerio
Type: Gene Ontology causal activity model
Gene products: myo1g

Activities:
1. activity of myo1g [PMID 39095343]
   is causally upstream of or within regulation of nodal signaling pathway [PMID 39095343]
2. activity of myo1g [PMID 39095343]
   is causally upstream of or within endosome organization [PMID 39095343]